ModelSEED biochemistry: EC 1.20.99

3 reactions.

arsenate:(acceptor) oxidoreductase (rxn06964): Arsenite + A <=> Arsenate + AH2. EC 1.20.99.1; KEGG R05752; not balanced as written (MI:H:-1/N:-1/O:1/R:-1|CI:-1)
arsenate:(acceptor) oxidoreductase (rxn17217): H2O + Arsenite + Acceptor <=> H+ + Arsenate + Donor-H2. EC 1.20.99.1; MetaCyc 1.20.99.1-RXN; also called arsenate reductase (donor); arsenate:acceptor oxidoreductase; not balanced as written (CPDFORMERROR)
arsenate:(acceptor) oxidoreductase (rxn17218): H2O + Arsenite + Acceptor <=> H+ + Arsenate + Donor-H2. EC 1.20.99.1; MetaCyc 1.20.99.1-RXN; also called arsenate reductase (donor); arsenate:acceptor oxidoreductase; not balanced as written (CPDFORMERROR); obsolete duplicate of rxn17217